EC 7.4.2.8: protein-secreting ATPase (BRENDA) (part 1 of 6)

Protein in Escherichia coli: type III secretion system; enterohemoraghic strain and enteropathogenic strain [Galan 1999]; studied in [Baker 1997, Gauthier 2003b, Andrade 2007, Zarivach 2007]; enteropathogenic [Hueck 1998, Chen 2013a]; components of type III sectretion system [Gauthier 2003a]; escN (B7UMA6) (enteropathogenic, gene escN) [Aguilera 2012]; escN (B7UMA6) (EPEC) [Bzdzion 2017]; APEC [Wang 2016]
Reaction and mechanism in Escherichia coli: ATP + H2O + cellular protein[side 1] = ADP + phosphate + cellular protein[side 2] (analysis of protein-protein interactions of type III secretion apparatus, direct interactions between chaperone, effector, and type III component, model of translocation) [Gauthier 2003b]
Natural substrates and products in Escherichia coli: ATP + H2O -> ADP + phosphate [Galan 1999, Hueck 1998, Chen 2013a, Aguilera 2012]; ATP + H2O -> ADP + phosphate (pathogenic bacteria use protein secretion system type II and type IV to deliver microbial avirulence proteins and transfer DNA-protein complexes directly into plant cells) [Baker 1997]; ATP + H2O => ADP + phosphate [Andrade 2007, Zarivach 2007]; ATP + H2O + cellular protein[side 1] -> ADP + phosphate + cellular protein[side 2] [Bzdzion 2017, Wang 2016]
Substrates and products in Escherichia coli: ATP + H2O -> ADP + phosphate (type III secretion system delivers bacterial effector proteins into host cells that then modulates host cellular functions) [Galan 1999]; ATP + H2O -> ADP + phosphate [Baker 1997]
Metals and ions in Escherichia coli: Mg2+ (activation) [Andrade 2007]; Mn2+ (Mg2+ can be substituted by Mn2+, although the reaction rate is reduced by 50%) [Andrade 2007]; Mg2+ (required) [Chen 2013a, Aguilera 2012]; Mg2+ (2 mM MgCl2 used in assay conditions) [Bzdzion 2017]; Na+ (150 mM NaCl used in assay conditions) [Bzdzion 2017]
Inhibitors (-) in Escherichia coli: ADP (competitive inhibitor) [Andrade 2007]; (2S)-1-(1H-indol-3-yl)-1-oxopropan-2-yl 2-(4-acetamidophenyl)-1,3-dioxo-2,3-dihydro-1H-isoindole-5-carboxylate (22% inhibition at 0.1mM) [Bzdzion 2017]; 2-(2-amino-2-oxoethoxy)-N-(3-oxo-3,4-dihydro-2H-1,4-benzoxazin-6-yl)benzamide (2.2% inhibition at 0.1mM) [Bzdzion 2017]; 2-(4-ethylphenyl)-5-(hydroxymethyl)-N-(4-phenylbutyl)-2H-1,2,3-triazole-4-carboxamide (22% inhibition at 0.1mM) [Bzdzion 2017]; 2-(4-[2-[(2-amino-2-oxoethyl)sulfanyl]benzoyl]piperazin-1-yl)-N-(4-fluorophenyl)acetamide [Bzdzion 2017]; 2-oxo-2-(3-oxo-3,4-dihydroquinoxalin-1(2H)-yl)ethyl 4-[(1,3-benzothiazol-2-yl)sulfanyl]butanoate (26% inhibition at 0.1mM; 29% inhibition at 0.1mM) [Bzdzion 2017]; 2-oxo-2-[4-(trifluoromethoxy)anilino]ethyl 2-hydroxy-5-methylbenzoate (32% inhibition at 0.1mM) [Bzdzion 2017]; 2-[(2-amino-2-oxoethyl)sulfanyl]-N-(1H-indol-4-yl)benzamide (3% inhibition at 0.1mM) [Bzdzion 2017]; 2-[(2-amino-2-oxoethyl)sulfanyl]-N-(2,3-dioxo-1,2,3,4-tetrahydroquinoxalin-6-yl)benzamide (competitive inhibitor, % inhibition at 0.1mM) [Bzdzion 2017]; 2-[(2-amino-2-oxoethyl)sulfanyl]-N-(2-methyl-1-phenyl-1H-benzimidazol-5-yl)benzamide (competitive inhibition, 17% inhibition at 0.1mM) [Bzdzion 2017]; 2-[(2-amino-2-oxoethyl)sulfanyl]-N-(3-oxo-3,4-dihydro-2H-1,4-benzothiazin-6-yl)benzamide (competitive inhibition, 30% inhibition at 0.1mM) [Bzdzion 2017]; 2-[(2-amino-2-oxoethyl)sulfanyl]-N-phenylbenzamide [Bzdzion 2017]; 2-[(2-amino-2-oxoethyl)sulfanyl]-N-[1-(cyanomethyl)-2,3-dihydro-1H-indol-7-yl]benzamide (competitive inhibitor, % inhibition at 0.1mM) [Bzdzion 2017]; 2-[(2-amino-2-oxoethyl)sulfanyl]-N-[2-(propan-2-yl)-1,3-benzoxazol-5-yl]benzamide [Bzdzion 2017]; 2-[(2-amino-2-oxoethyl)sulfanyl]-N-[3-(6,7,8,9-tetrahydro-5H-[1,2,4]triazolo[4,3-a]azepin-3-yl)phenyl]benzamide (1% inhibition at 0.1mM) [Bzdzion 2017]; 2-[(2-amino-2-oxoethyl)sulfanyl]-N-[3-(trifluoromethyl)phenyl]benzamide [Bzdzion 2017]; 2-[(2-amino-2-oxoethyl)sulfanyl]-N-[3-[(methanesulfonyl)amino]-4-methylphenyl]benzamide [Bzdzion 2017]; 2-[(2-amino-2-oxoethyl)sulfanyl]-N-[4-(1H-imidazol-1-yl)phenyl]benzamide [Bzdzion 2017]; 2-[(2-amino-2-oxoethyl)sulfanyl]-N-[4-(2-oxopyrrolidin-1-yl)phenyl]benzamide [Bzdzion 2017]; 2-[(2-amino-2-oxoethyl)sulfanyl]-N-[4-(piperidin-1-yl)phenyl]benzamide (competitive inhibition, 12% inhibition at 0.1mM) [Bzdzion 2017]; 2-[(2-amino-2-oxoethyl)sulfanyl]-N-[4-(trifluoromethyl)phenyl]benzamide (competitive inhibition, 16% inhibition at 0.1mM) [Bzdzion 2017]
Inhibitors (-) in Escherichia coli: 2-[(2-amino-2-oxoethyl)sulfanyl]-N-[4-methoxy-3-(piperidine-1-sulfonyl)phenyl]benzamide (2% inhibition at 0.1mM) [Bzdzion 2017]; 2-[(2-amino-2-oxoethyl)sulfanyl]-N-[[4-(piperidine-1-carbonyl)phenyl]methyl]benzamide [Bzdzion 2017]; 2-[[2-(4-benzoylpiperazine-1-carbonyl)phenyl]sulfanyl]acetamide [Bzdzion 2017]; 2-[[2-(cyclopropylamino)-2-oxoethyl]sulfanyl]-N-(3-oxo-3,4-dihydro-2H-1,4-benzoxazin-6-yl)benzamide (1% inhibition at 0.1mM) [Bzdzion 2017]; 3-(4-fluorophenyl)-7-(3-hydroxy-4-methoxyphenyl)-3,4,6,7-tetrahydro-5H-imidazo[4,5-b]pyridin-5-one (14% inhibition at 0.1mM) [Bzdzion 2017]; 3-[(3R)-2-hydroxy-5-oxo-4,5-dihydro-3H-1,4-benzodiazepin-3-yl]-N-[(2S)-6-methylheptan-2-yl]propanamide (26% inhibition at 0.1mM) [Bzdzion 2017]; ethyl 5-methyl-1-[3-[4-(2-oxo-1,3-benzoxazol-3(2H)-yl)butanamido]phenyl]-1H-pyrazole-4-carboxylate (14% inhibition at 0.1mM) [Bzdzion 2017]; ethyl [2-(2-[[2-(propan-2-yl)quinazolin-4-yl]sulfanyl]acetamido)-1,3-thiazol-4-yl]acetate (competitive inhibitor, % inhibition at 0.1mM) [Bzdzion 2017]; methyl 4-[2-[(2-amino-2-oxoethyl)sulfanyl]benzamido]-1H-indazole-3-carboxylate (competitive inhibitor, % inhibition at 0.1mM) [Bzdzion 2017]; N-(2-[[(2R)-2-(carbamoylamino)pentanoyl]amino]ethyl)benzamide (2% inhibition at 0.1mM) [Bzdzion 2017]; N-[2-[(2-amino-2-oxoethyl)sulfanyl]phenyl]-1-benzofuran-2-carboxamide (4% inhibition at 0.1mM) [Bzdzion 2017]; N-[2-[(2-amino-2-oxoethyl)sulfanyl]phenyl]-1-benzothiophene-2-carboxamide (5% inhibition at 0.1mM) [Bzdzion 2017]; N-[2-[(2-amino-2-oxoethyl)sulfanyl]phenyl]naphthalene-2-carboxamide (noncompetitive inhibition, 15% inhibition at 0.1mM) [Bzdzion 2017]; N-[4-(2-oxo-1,2,3,4-tetrahydroquinolin-6-yl)-1,3-thiazol-2-yl]-3-[(1,3-thiazol-4-yl)methoxy]benzamide (16% inhibition at 0.1mM) [Bzdzion 2017]; N-[4-(2-[[5-(furan-2-yl)-4-oxothieno[2,3-d]pyrimidin-3(4H)-yl]amino]-2-oxoethyl)-1,3-thiazol-2-yl]benzamide (16% inhibition at 0.1mM) [Bzdzion 2017]; WEN01-01 (competitive inhibitor) [Bzdzion 2017]; WEN01-04 (competitive inhibitor) [Bzdzion 2017]; WEN04-34 (competitive inhibitor) [Bzdzion 2017]; WEN05-03 (competitive inhibitor) [Bzdzion 2017]
Ki in Escherichia coli: 2.06 mM for ADP [Andrade 2007]; 0.016 mM for 2-[(2-amino-2-oxoethyl)sulfanyl]-N-(2,3-dioxo-1,2,3,4-tetrahydroquinoxalin-6-yl)benzamide (at pH 8.5 and 25°C) [Bzdzion 2017]; 0.016 mM for WEN05-03 (at pH 8.5 and 25°C) [Bzdzion 2017]; 0.046 mM for ethyl [2-(2-[[2-(propan-2-yl)quinazolin-4-yl]sulfanyl]acetamido)-1,3-thiazol-4-yl]acetate (at pH 8.5 and 25°C) [Bzdzion 2017]; 0.046 mM for WEN04-34 (at pH 8.5 and 25°C) [Bzdzion 2017]; 0.255 mM for 2-[(2-amino-2-oxoethyl)sulfanyl]-N-[4-(piperidin-1-yl)phenyl]benzamide (at pH 8.5 and 25°C) [Bzdzion 2017]; 0.44 mM for 2-[(2-amino-2-oxoethyl)sulfanyl]-N-[1-(cyanomethyl)-2,3-dihydro-1H-indol-7-yl]benzamide (at pH 8.5 and 25°C) [Bzdzion 2017]; 0.44 mM for WEN01-04 (at pH 8.5 and 25°C) [Bzdzion 2017]; 0.47 mM for methyl 4-[2-[(2-amino-2-oxoethyl)sulfanyl]benzamido]-1H-indazole-3-carboxylate (at pH 8.5 and 25°C) [Bzdzion 2017]; 0.47 mM for WEN01-01 (at pH 8.5 and 25°C) [Bzdzion 2017]; 0.475 mM for 2-[(2-amino-2-oxoethyl)sulfanyl]-N-(3-oxo-3,4-dihydro-2H-1,4-benzothiazin-6-yl)benzamide (at pH 8.5 and 25°C) [Bzdzion 2017]; 0.5 mM for 2-[(2-amino-2-oxoethyl)sulfanyl]-N-[4-(trifluoromethyl)phenyl]benzamide (at pH 8.5 and 25°C) [Bzdzion 2017]; 0.55 mM for 2-[(2-amino-2-oxoethyl)sulfanyl]-N-(2-methyl-1-phenyl-1H-benzimidazol-5-yl)benzamide (at pH 8.5 and 25°C) [Bzdzion 2017]; 3.5 mM for N-[2-[(2-amino-2-oxoethyl)sulfanyl]phenyl]naphthalene-2-carboxamide (at pH 8.5 and 25°C) [Bzdzion 2017]
KM in Escherichia coli: 0.47 mM for ATP (at pH 8.5 and 25°C) [Bzdzion 2017]
kcat in Escherichia coli: 0.35 s-1 for ATP [Andrade 2007]; 0.289 s-1 for ATP (at pH 8.5 and 25°C) [Bzdzion 2017]
Specific activity in Escherichia coli: 0.28 µmol/min/mg (pH and temperature not specified in the publication) [Wang 2016]
Function in Escherichia coli: malfunction (abrogation of the interaction between the CesABEspA complex and EscN resulted in severe secretion and infection defects) [Chen 2013a]; a recombinant well folded CesAB D14L/R18D/E20L mutant homodimer variant binds specifically to EscN in contrast to the monomeric form [Chen 2013a]; physiological function (the enzyme is the key protein in the type III secretion (TTS) system, a multi-protein machinery that has evolved to deliver bacterial virulence proteins directly into eukaryotic cells, through an organelle termed the injectisome. The ATPase EscN is a peripheral membrane protein located at the entrance of the injectisome, at the cytoplasmic base of the injectisome, and forms a ring structure. Enzyme EscN selectively engages the EspA-loaded CesAB, but not the unliganded CesAB. The targeting signal is encoded in a disorder-order structural transition in CesAB that is elicited only upon binding of its physiological substrate, EspA. There is no interaction between CesAB and EscN, CesAB appears not to be engaged by the injectisome ATPase in its substrate-free form, but the CesABEspA heterodimer interacts specifically with the EscN ATPase mediated by CesAB. Efficient targeting of CesAB-EspA to ATPase EscN is required for EspA secretion) [Chen 2013a]; malfunction (secretion of glyceraldehyde-3-phosphate dehydrogenase is abolished in mutants defective in the type III ATPase EscN. Complementation with escN gene restores GAPDH secretion) [Aguilera 2012]; metabolism (enteropathogenic (EPEC) Escherichia coli secrete GAPDH through a type III secretion system into the culture medium. GAPDH secretion is not linked to outer membrane vesicles and depends on growth conditions. The secretion process is often dependent on a bacterial chaperone. The chaperone CesT displays broad substrate specificity and plays a central role in the recruitment of multiple type III effectors to the T3SS apparatus) [Aguilera 2012]; physiological function (the enzyme is involved in the motility and pathogenicity of avian pathogenic Escherichia coli and contributes to bacterial colonization and virulence during systemic infection in vivo) [Wang 2016]
Localisation in Escherichia coli: cytoplasm (EscN) [Gauthier 2003a]; membrane (EscC, outer membrane, EscV, inner membrane fraction, EscN, inner membrane fraction) [Gauthier 2003a]; cytoplasm (a peripheral membrane protein located at the cytoplasmic side) [Chen 2013a]; membrane (a peripheral membrane protein located at the cytoplasmic side) [Chen 2013a]
Post-translational modification in Escherichia coli: proteolytic modification (EscC, 56000 Da preprotein is cleaved to 54000 mature protein, EscV, 75000 Da preprotein with sec-dependent signal sequence, 72000 mature protein, EscN, 49000 Da cytoplasmic protein with no signal sequence) [Gauthier 2003a]
Variants in Escherichia coli: escV nonpolar deletion mutant, accumulation of EscC in periplasm. escN nonpolar deletion mutant, accumulation of EscC in periplasm [Gauthier 2003a]; EscNDELTA102 (EscN mutant) [Zarivach 2007]; EscNDELTA102-V393P (mutant, used for crystallization) [Zarivach 2007]; EscNDELTA7 (EscN mutant) [Zarivach 2007]; EscNDELTA7-R366D (EscN mutant) [Zarivach 2007]; EscNDELTA8 (EscN mutant) [Zarivach 2007]; G182C (EscN mutant) [Zarivach 2007]; K183E (EscN mutant) [Zarivach 2007]; R207G (EscN mutant) [Zarivach 2007]; R209H (EscN mutant) [Zarivach 2007]; R240H (EscN mutant) [Zarivach 2007]; R366D (EscN mutant) [Zarivach 2007]
Subunits in Escherichia coli: the secretory pathway comprises a number of inner membrane proteins, SecD to SecF, SecY, a cytoplasmic membrane-associated ATPase, SecA, that provides the energy for export, a chaperone, SecB, that binds to presecretory target proteins, and the periplasmic signal peptidase [Hueck 1998]; component EscC, 54000, component EscV, 72000, component EscN, 49000 [Gauthier 2003a]; effector Tir is not required for chaperone and enzyme interactions, enzyme binds effector specifically without its chaperone [Gauthier 2003b]; oligomer (different oligomeric forms are identified by blue native electrophoresis, including a hexamer and a dodecamer) [Andrade 2007]; homohexamer [Zarivach 2007]; hexamer (full-length EscN forms a stable hexamer in solution with stimulated ATPase activity) [Chen 2013a]; x * 70000, GST-tagged enzyme, SDS-PAGE [Bzdzion 2017]
Molecular weight in Escherichia coli: 45000 Da (determined by SDS-PAGE, HisEscN) [Andrade 2007]; 51800 Da (deduced molecular mass) [Andrade 2007]; 62000 Da (monomer, determined by blue native electrophoresis) [Andrade 2007]; 327000 Da (hexamer, determined by blue native electrophoresis) [Andrade 2007]; 622000 Da (dodecamer, determined by blue native electrophoresis) [Andrade 2007]; 350000 Da (about) [Chen 2013a]
pH optimum in Escherichia coli: 8 (ATPase activity assay) [Andrade 2007]
pH range in Escherichia coli: 6.5-8.5 [Andrade 2007]
Temperature optimum in Escherichia coli: 37 °C (ATPase activity assay) [Andrade 2007]
Temperature range in Escherichia coli: 30-42 °C [Andrade 2007]
Crystal structure in Escherichia coli: the crystal structure of the catalytic domain of the prototypical T3SS ATPase EscN of Escherichia coli is presented at a resolution of 1.8 A [Zarivach 2007]
Cloning in Escherichia coli: into the pET19b vector for expression in Escherichia coli BL21DE3 pLysS cells [Andrade 2007]; into the pET28a expression vector for expression in Escherichia coli BL21DE3 cells [Zarivach 2007]; expressed in Escherichia coli BL21(DE3)pLysS cells [Bzdzion 2017]; expressed in Escherichia coli BL21(DE3) cells [Wang 2016]
Purification in Escherichia coli: using a Ni-NTA agarose column [Andrade 2007]; His-tagged EscN is purified from the soluble fraction using nickel-chelating Sepharose, the tag is cleaved with thrombin, cleaved product is purified by Mono-Q anion exchange [Zarivach 2007]; glutathione Sepharose column chromatography and Ni-agarose column chromatography [Bzdzion 2017]
Names used in Escherichia coli: EscN [Andrade 2007, Zarivach 2007, Chen 2013a, Aguilera 2012, Bzdzion 2017]; type III secretion ATPase [Andrade 2007]; T3SS ATPase [Zarivach 2007]; type III secretion system ATPase [Zarivach 2007, Bzdzion 2017]; EscN ATPase [Chen 2013a]; TTS ATPase [Chen 2013a]; type III ATPase [Aguilera 2012]; EivC [Wang 2016]; ETT2 ATPase [Wang 2016]; type III secretion system 2 ATPase [Wang 2016]

Protein in Salmonella enterica: type III secretion system [Galan 1999]; InvC, ATPase associated with type III sectretion system [Akeda 2004]; studied in [Paul 2008]; serovar typhimurium, type III secretion system [Boonyom 2010]; fliI (Q8Z5R8) (subsp. enterica serovar Typhimurium) [Minamino 2014]; A0A0H3NGZ8 (serovar Typhimurium, gene invC) [Kato 2015]; sctN2 (P74857) (serovar Typhimurium, gene SPI-2) [Allison 2014]; A0A0H3NB84 (serovar Typhimurium, gene ssaN) [Yoshida 2014]; serovar typhimurium [Imada 2016, Makino 2016]
Natural substrates and products in Salmonella enterica: ATP + H2O -> ADP + phosphate [Galan 1999, Minamino 2014, Kato 2015, Allison 2014, Yoshida 2014]; ATP + H2O -> ADP + phosphate (FliI, an ATPase, provides the energy for export of the protein subunits, that form the filament and other structures to outside the membrane, via a specialized secretion apparatus, overview. This apparatus is related to the injectisome used by many gram-negative pathogens and symbionts to transfer effector proteins into host cells by type III secretion mechanism. Flagellar secretion in Salmonella enterica requires the proton motive force and does not require ATP hydrolysis by FliI. FliI is non-essential for flagellar assembly and function) [Paul 2008]; FliI is the ATPase energy donor of the flagellar type III export apparatus, interactions of flagellar chaperones with ATPase FliI, overview. FliT and the FliT-FliD complex bind to FliI [Minamino 2014]; T3SS ATPases functions as a docking site for chaperone-effector complexes, molecular mechanism by which SsaN captures these complexes to initiate translocation and recognizes the chaperones, overview. Modeling of the interaction between the multicargo chaperone, SrcA, and enzyme SsaN and validation of the model using SrcA mutagenesis to identify the residues on both the chaperone and ATPase that mediate the interaction [Allison 2014]; enzyme SsaN binds to Salmonella pathogenicity island 2 (SPI-2) specific chaperones, including SsaE, SseA, SscA, and SscB that facilitate translocator/effector secretion, SsaN dissociates a chaperone-effector complex, SsaE and SseB, in an ATP-dependent manner. Effector release is dependent on a conserved arginine residue at position 192 of SsaN, and this is essential for its enzymatic activity [Yoshida 2014]; ATP + H2O + cellular protein[side 1] -> ADP + phosphate + cellular protein[side 2] [Imada 2016, Makino 2016]
Substrates and products in Salmonella enterica: ATP + H2O -> ADP + phosphate (type III secretion system delivers bacterial effector proteins into host cells that then modulates host cellular functions) [Galan 1999]; ATP + H2O -> ADP + phosphate [Paul 2008]; ATP + H2O -> ADP + phosphate (malachite green reagent assay for activity determination) [Yoshida 2014]
Metals and ions in Salmonella enterica: Mg2+ (required) [Minamino 2014, Kato 2015, Allison 2014, Yoshida 2014]
Inhibitors (-) in Salmonella enterica: FliH (Because FliH suppresses ATP hydrolysis by FliI, FliH coordinates ATP hydrolysis by FliI with protein export. The first 20 residues of FliI (FliIEN) not only regulate FliI ring formation but also are involved in the interaction with FliH) [Minamino 2014]
KM in Salmonella enterica: 0.81 mM for ATP (purified recombinant SsaN-Myc-His6 enzyme, pH 8.0, 37°C) [Yoshida 2014]
Specific activity in Salmonella enterica: 0.36 µmol/min/mg (purified recombinant SsaN-Myc-His6 enzyme, pH 8.0, 37°C) [Yoshida 2014]
Function in Salmonella enterica: physiological function (interaction of ATPase InvC with type III secretion effector SopD. SopD helix II region, residues 268-302, is essential for the interaction with InvC) [Boonyom 2010]; evolution (enzyme FliI is a member of the Walker-type ATPase family) [Minamino 2014]; flagellar type III export apparatus structure analysis, structure-function relationship, overview. Because FliI binds to FlhAC and the C-terminal domain of FlhB (FlhBC), the FliI6-FliJ ring complex is formed on the FlhAC-FlhBC platform and is stably anchored to the platform through the interaction between FliHEN and FlhATM [Minamino 2014]; physiological function (the flagellar type III export apparatus consists of a proton-driven export gate and an ATPase complex. The export process is well regulated by dynamic, specific and cooperative interactions among export components, chaperones, and export substrates in a timely manner. Chaperone FliD binds to FliI and significantly enhances or stabilizes the weak interaction between the C-terminal ATPase domain FliICAT and flagellar chaperone FliT94 presumably through cooperative interactions among FliICAT, FliD and FliT94. Because FliH suppresses ATP hydrolysis by FliI, FliH coordinates ATP hydrolysis by FliI with protein export) [Minamino 2014]; evolution (the enzyme contains a two-helix-finger motif at the entrance of the modeled central pore of the InvC hexamer. The motif is highly conserved among type III secretion-associated ATPases, including those associated with the flagellar assembly apparatus. In addition to the tyrosine residue (Tyr385 in InvC) located at the center of the loop, other residues within the loop are highly conserved, such as Gly383, Glu384, and Gly388. Similarities between type III secretion ATPases and other ATP-driven protein translocases/unfoldases) [Kato 2015]; structure-function relationship, modeling based on the crystal structures of EscN, a T3SS ATPase from enteropathogenic Escherichia coli, PDB IDs 2OBM and 2OBL, and a crystal structure of the F1 ATPase hexamer, PDB ID 1BMF, overview. K165 is the catalytic residue of the ATPase [Kato 2015]; physiological function (a two-helix-finger motif and a conserved loop located at the entrance of and within the predicted pore formed by the hexameric ATPase are essential for the ATP-driven protein translocase InvC function in the type III secretion system. Type III secretion machines are essential for the virulence or symbiotic relationships of many bacteria. An essential component of these machines is a highly conserved ATPase, which is necessary for the recognition and secretion of proteins destined to be delivered by the type III secretion pathway, e.g. secretion of the regulatory protein InvJ (early substrate), the translocases SipB, SipC, and SipD (middle substrate), and the effector proteins SptP and SopB (late substrates)) [Kato 2015]
Function in Salmonella enterica: enzyme structure molecular modeling, overview [Allison 2014]; physiological function (Gram-negative pathogens utilize type III secretion systems (T3SSs) to inject bacterial effector proteins into the host. An important component of T3SSs is a conserved ATPase that captures chaperone-effector complexes and energizes their dissociation to facilitate effector translocation. Chaperones engage type III secretion system ATPases to facilitate effector secretion, molecular basis of the chaperone-T3SS ATPase interaction interface, modeling of the interaction between the multicargo chaperone, SrcA, and the enzyme SsaN, overview. Importance of the chaperone-T3SS ATPase interaction for the pathogenesis of Salmonella) [Allison 2014]; metabolism (type III secretion system T3SS-1 facilitates host cell invasion and inflammation, whereas type III secretion system T3SS-2 mediates intracellular survival and immune evasion) [Yoshida 2014]; the conserved arginine residue at position 192 of SsaN located in the dicyclohexylcarbodiimide-binding site (DCCD box) in the catalytic domain is essential for ATPase activity [Yoshida 2014]; physiological function (enzyme SsaN hydrolyzes ATP in vitro and is essential for type III secretion system, T3SS, function and Salmonella virulence in vivo. Protein-protein interaction analyses reveal that SsaN interacts with SsaK and SsaQ to form the C ring complex. The T3SS-2-associated ATPase SsaN contributes to T3SS-2 effector translocation efficiency. Enzyme SsaN is required for the export of another T3SS-2 effector, SseJ, which is encoded outside of the T3SS-2 region. Enzyme SsaN releases the translocator protein SseB from the T3SS-2 specific chaperone SsaE in an ATP-dependent manner. Gene ssaN contributes to Salmonella virulence in the mouse model of systemic infection) [Yoshida 2014]; physiological function (enzyme form vT3SS is involved in virulence while enzyme form fT3SS uis essential for flagellar assembly and cell motility) [Makino 2016]
Localisation in Salmonella enterica: membrane (peripherically associated to) [Akeda 2004]; assembly of the ATPase complex to the export gate, model, overview [Minamino 2014]; membrane (SsaN and its complex colocalize to the membrane fraction under type III secretion system T3SS-2 inducing conditions, SsaN, SsaK, and SsaQ co-localize to bacterial membranes after T3SS activation) [Yoshida 2014]; cytoplasm [Imada 2016]
Variants in Salmonella enterica: G164C (loss-of-function mutant, unable to hydrolyze ATP, decrease in ability to interact with themselves and wild-type enzyme molecules) [Akeda 2004]; L376P (loss-of-function mutant, defective in type II secretion and infection of cultured cells, wild-type ATP-ase activity) [Akeda 2004]; R189G (loss-of-function mutant, unable to hydrolyze ATP) [Akeda 2004]; R191H (loss-of-function mutant, unable to hydrolyze ATP, decrease in ability to interact with themselves and wild-type enzyme molecules) [Akeda 2004]; R223H (loss-of-function mutant, unable to hydrolyze ATP) [Akeda 2004]; V28M (loss-of-function mutant, defective in type II secretion and infection of cultured cells, wild-type ATP-ase activity) [Akeda 2004]; V51E (loss-of-function mutant, defective in type II secretion and infection of cultured cells, wild-type ATP-ase activity) [Akeda 2004]; weak swarming motility and rare flagella are observed in a mutant deleted for FliI and for the nonflagellar type III secretion ATPases InvJ and SsaN [Paul 2008]; E383A (site-directed mutagenesis, the mutant shows almost unaltered protein secretion activity compared to the wild-type) [Kato 2015]; E384A (site-directed mutagenesis, the mutant shows reduced protein secretion activity compared to the wild-type) [Kato 2015]; E384A/Y385A (site-directed mutagenesis, the mutant shows reduced protein secretion activity compared to the wild-type) [Kato 2015]; E384A/Y385A/G388A (site-directed mutagenesis, the mutant shows markedly reduced protein secretion activity and reduced ATPase activity compared to the wild-type) [Kato 2015]; G388A (site-directed mutagenesis, the mutant shows slightly reduced protein secretion activity compared to the wild-type) [Kato 2015]; K165E (site-directed mutagenesis, InvC ATPase inactive enzyme mutant) [Kato 2015]; Y385A (site-directed mutagenesis, the Salmonelly typhimurium mutant strain expressing InvCY385A shows a marked defect in its ability to secrete the effector proteins SptP and SopB, while expression of the substrate proteins is unaffected by introduction of mutations in InvC, the mutant shows reduced ATPase activity compared to the wild-type) [Kato 2015]; Y385W (site-directed mutagenesis, the mutant shows reduced ATPase activity compared to the wild-type) [Kato 2015]; R192G (site-directed mutagenesis of the conserved arginine residue at position 192 of SsaN located in the dicyclohexylcarbodiimide-binding site in the catalytic domain, inactive mutant showing no ATPase and translocation activity. Introducing a plasmid that expresses SsaNR192G into the DELTAssaN mutant fails to complement SseJ secretion. Mutant SsaNR192G-Myc-His6 binds to chaperone SsaE) [Yoshida 2014]
Variants in Salmonella enterica: E16A (the mutation slightly reduces the binding affinity of the ATPase FliI for FliH) [Imada 2016]; F15A (the mutation slightly reduces the binding affinity of the ATPase FliI for FliH) [Imada 2016]; L12A (the mutation significantly reduces the binding affinity of the ATPase FliI for FliH) [Imada 2016]; R26A/R27A/R33A (the mutations significantly reduce the binding affinity of the ATPase FliI for FliH) [Imada 2016]; R4A (the mutation significantly reduces the binding affinity of the ATPase FliI for FliH) [Imada 2016]; R4A/R7A (the mutation significantly reduces the binding affinity of the ATPase FliI for FliH) [Imada 2016]; R7A (the mutation slightly reduces the binding affinity of the ATPase FliI for FliH) [Imada 2016]; W8A (the mutation significantly reduces the binding affinity of the ATPase FliI for FliH) [Imada 2016]
Subunits in Salmonella enterica: hexamer (6 * 48000, SDS-PAGE) [Akeda 2004]; monomer (1 * 48000, SDS-PAGE) [Akeda 2004]; homohexamer (fully active enzyme form) [Minamino 2014]; homohexamer (a two-helix-finger motif and a conserved loop located at the entrance of and within the predicted pore formed by the hexameric ATPase, structure modeling) [Kato 2015]; homohexamer [Imada 2016]; hexamer [Makino 2016]
Molecular weight in Salmonella enterica: 48000 Da (gel filtration) [Akeda 2004]; 290000 Da (gel filtration) [Akeda 2004]
pH optimum in Salmonella enterica: 7.4 (assay at) [Kato 2015]; 8 (assay at) [Yoshida 2014]
Temperature optimum in Salmonella enterica: 37 °C (assay at) [Kato 2015, Yoshida 2014]
Crystal structure in Salmonella enterica: PDB ID 2DPY [Minamino 2014]; purified recombinant wild-type enzyme, hanging drop vapor diffusion method, mixing of 0.002 ml of 1.7 mg/ml protein in 20 mM Tris, pH 7.5, 0.1 M potassium chloride, and 0.01 M tris(2-carboxyethyl)phosphine with 0.001 ml of crystallization solution containing 0.5 M ammonium sulfate, 0.1 M sodium citrate tribasic dihydrate, pH 5.6, and 10% v/v Jeffamine M-600, and 200 nl of 0.1 M L-proline, the drops are initially dehydrated against 0.5 ml of 1.5 M ammonium sulfate, X-ray diffraction structure determination and analysis at 2.1 A resolution, molecular replacement and modeling [Allison 2014]; FliHC2-FliI complex, sitting drop vapor diffusion method, using 0.1 M HEPES-NaOH (pH 7.2), 5% (w/v) PEG-400, and 0.1 M magnesium acetate [Imada 2016]
Cloning in Salmonella enterica: gene invC, recombinant expression of His10-FLAG3-tagged InvC/FLAG3-tagged OrgB complexes in Escherichia coli strain BL21(DE3) [Kato 2015]; recombinant expression of FLAG-tagged wild-type and mutant enzymes in Escherichia coli strain BL21(DE3) [Allison 2014]; gene ssaN, recombinant expression of wild-type and mutant enzymes tagged with hemagglutinin, c-Myc, a FLAG- or a His6-tag, in Escherichia coli and Salmonella enterica, co-expression with SsaK-2HA and SsaQ-2HA fusion proteins [Yoshida 2014]; expressed in Escherichia coli BL21(DE3) cells [Imada 2016]
Purification in Salmonella enterica: recombinant His10-FLAG3-tagged InvC/FLAG3-tagged OrgB complexes from Escherichia coli strain BL21(DE3) by nickel affinity chromatography and gel filtration [Kato 2015]; recombinant FLAG-tagged wild-type and mutant enzymes from Escherichia coli strain BL21(DE3) by affinity chromatography [Allison 2014]; recombinant SsaN-Myc-His6, EscN-Myc-His6, and SsaNR192G-Myc-His6 wefrom Escherichia coli by nickel affinity chromatography [Yoshida 2014]; Ni-NTA column chromatography [Imada 2016]
Names used in Salmonella enterica: InvC [Akeda 2004, Boonyom 2010, Kato 2015]; FliI [Paul 2008, Minamino 2014]; SPI-1 T3SS ATPase [Boonyom 2010]; cf. EC 3.6.3.14 [Minamino 2014]; T3SS ATPase [Kato 2015, Allison 2014]; type III secretion-associated ATPase [Kato 2015]; SsaN [Allison 2014, Yoshida 2014]; type III secretion system ATPase [Allison 2014]; type III secretion ATPase [Yoshida 2014]; FliI (Walker-type ATPase component of the FliI6FliJ ATPase complex) [Imada 2016]; FliI6FliJ complex (FliI and FliJ form the FliI6FliJ ATPase complex of the bacterial flagellar export apparatus) [Imada 2016]; fT3SS [Makino 2016]; vT3SS [Makino 2016]

References:
[Galan 1999] Galan, J.E.; Collmer, A. Type III secretion machines: bacterial devices for protein delivery into host cells (1999), Science, 284, 1322-1328.
[Baker 1997] Baker, B.; Zambryski, P.; Staskawicz, B.; Dinesh-Kumar, S.P. Signaling in plant-microbe interactions (1997), Science, 276, 726-733.
[Hueck 1998] Hueck, C.J. Type III protein secretion system in bacterial pathogens of animals and plants (1998), Microbiol. Mol. Biol. Rev., 62, 379-433.
[Gauthier 2003a] Gauthier, A.; Puente, J.L.; Finlay, B.B. Secretin of the enteropathogenic Escherichia coli type III secretion system requires components of the type III apparatus for assembly and localization (2003), Infect. Immun., 71, 3310-3319.
[Gauthier 2003b] Gauthier, A.; Finlay, B.B. Translocated intimin receptor and its chaperone interact with ATPase of the type III secretion apparatus of enteropathogenic Escherichia coli (2003), J. Bacteriol., 185, 6747-6755.
[Akeda 2004] Akeda, Y.; Galan, J.E. Genetic analysis of the Salmonella enterica type III secretion-associated ATPase InvC defines discrete functional domains (2004), J. Bacteriol., 186, 2402-2412.
[Andrade 2007] Andrade, A.; Pardo, J.P.; Espinosa, N.; Perez-Hernandez, G.; Gonzalez-Pedrajo, B. Enzymatic characterization of the enteropathogenic Escherichia coli type III secretion ATPase EscN (2007), Arch. Biochem. Biophys., 468, 121-127.
[Zarivach 2007] Zarivach, R.; Vuckovic, M.; Deng, W.; Finlay, B.B.; Strynadka, N.C. Structural analysis of a prototypical ATPase from the type III secretion system (2007), Nat. Struct. Mol. Biol., 14, 131-137.
[Paul 2008] Paul, K.; Erhardt, M.; Hirano, T.; Blair, D.F.; Hughes, K.T. Energy source of flagellar type III secretion (2008), Nature, 451, 489-492.
[Boonyom 2010] Boonyom, R.; Karavolos, M.H.; Bulmer, D.M.; Khan, C.M. Salmonella pathogenicity island 1 (SPI-1) type III secretion of SopD involves N- and C-terminal signals and direct binding to the InvC ATPase (2010), Microbiology, 156, 1805-1814.
[Minamino 2014] Minamino, T. Protein export through the bacterial flagellar type III export pathway (2014), Biochim. Biophys. Acta, 1843, 1642-1648.
[Chen 2013a] Chen, L.; Ai, X.; Portaliou, A.G.; Minetti, C.A.; Remeta, D.P.; Economou, A.; Kalodimos, C.G. Substrate-activated conformational switch on chaperones encodes a targeting signal in type III secretion (2013), Cell Rep., 3, 709-715.
[Aguilera 2012] Aguilera, L.; Ferreira, E.; Gimenez, R.; Fernandez, F.J.; Taules, M.; Aguilar, J.; Vega, M.C.; Badia, J.; Baldoma, L. Secretion of the housekeeping protein glyceraldehyde-3-phosphate dehydrogenase by the LEE-encoded type III secretion system in enteropathogenic Escherichia coli (2012), Int. J. Biochem. Cell Biol., 44, 955-962.
[Kato 2015] Kato, J.; Lefebre, M.; Galan, J.E. Structural features reminiscent of ATP-driven protein translocases are essential for the function of a type III secretion-associated ATPase (2015), J. Bacteriol., 197, 3007-3014.
[Allison 2014] Allison, S.E.; Tuinema, B.R.; Everson, E.S.; Sugiman-Marangos, S.; Zhang, K.; Junop, M.S.; Coombes, B.K. Identification of the docking site between a type III secretion system ATPase and a chaperone for effector cargo (2014), J. Biol. Chem., 289, 23734-23744.
[Yoshida 2014] Yoshida, Y.; Miki, T.; Ono, S.; Haneda, T.; Ito, M.; Okada, N. Functional characterization of the type III secretion ATPase SsaN encoded by Salmonella pathogenicity island 2 (2014), PLoS ONE, 9, e94347.
[Bzdzion 2017] Bzdzion, L.; Krezel, H.; Wrzeszcz, K.; Grzegorek, I.; Nowinska, K.; Chodaczek, G.; Swietnicki, W. Design of small molecule inhibitors of type III secretion system ATPase EscN from enteropathogenic Escherichia coli (2017), Acta Biochim. Pol., 64, 49-63 .
[Wang 2016] Wang, S.; Liu, X.; Xu, X.; Yang, D.; Wang, D.; Han, X.; Shi, Y.; Tian, M.; Ding, C.; Peng, D.; Yu, S. Escherichia coli type III secretion system 2 ATPase EivC is involved in the motility and virulence of avian pathogenic Escherichia coli (2016), Front. Microbiol., 7, 1387 .
[Imada 2016] Imada, K.; Minamino, T.; Uchida, Y.; Kinoshita, M.; Namba, K. Insight into the flagella type III export revealed by the complex structure of the type III ATPase and its regulator (2016), Proc. Natl. Acad. Sci. USA, 113, 3633-3638 .
[Makino 2016] Makino, F.; Shen, D.; Kajimura, N.; Kawamoto, A.; Pissaridou, P.; Oswin, H.; Pain, M.; Murillo, I.; Namba, K.; Blocker, A.J. The architecture of the cytoplasmic region of type III secretion systems (2016), Sci. Rep., 6, 33341 .